Possible Homo sapiens genes, matched automatically to the figure's text: IL17RA, IL25, IL17RB, TRAF2, TRAF6, IL17RE, IL17RC
Possible Mus musculus genes, matched automatically to the figure's text: Il17ra, Il25, Il17rb, Act5, Traf2, Traf6

Caption: IL-17 family and treatments acting on the IL-17 pathway. Illustration of the different IL-17 ligands and receptors, and scheme of the intracellular signaling cascade (using an example of the activation of the IL-17A receptor). * IL-17D is not represented as its receptor remains unidentified; neither is IL-17B for the sake of simplicity. SEFIR: SEF/IL-17 receptor; SEFEX: SEFIR extension; CBAD: C/EBPß activation domain; and TRAF: TNF-receptor associated factor. Circles mean the blocking target of each therapy: those within yellow circles blocked by Brodalumab, those within green circle blocked by Secukinumab and Ixekizumab and those within pink circle blocked by Bimekizumab. This illustration has been elaborated from information available in references [,,,].
Paper: From Messengers to Receptors in Psoriasis: The Role of IL-17RA in Disease and Treatment. Silvia Vidal, et al. Int J Mol Sci. 2021 Jul;22(13):6740. PMC8268646, F1
Pathway figure: From Messengers to Receptors in Psoriasis: The Role of IL-17RA in Disease and Treatment
